AZD8186
Homo sapiens, Comparative Toxicogenomics Database, MeSH C000595972

AZD8186 results in decreased phosphorylation of protein:
- AKT1 (PMID 26853465)

AZD8186 affects the phosphorylation of protein:
- AKT1S1 (PMID 26853465)

AZD8186 affects the expression of protein modified form:
- MAP1LC3B (PMID 26853465)

Interactions in context:
- bafilomycin A1 affects the reaction [AZD8186 affects the expression of MAP1LC3B protein modified form] (PMID 26853465)

Effects on cell and tissue processes:
- AZD8186 inhibits the reaction [p-coumaric acid inhibits the reaction [INS protein results in increased negative regulation of glucose import]], in Cell Line, Tumor, Hep G2 Cells (PMID 34342938)
- AZD8186 inhibits the reaction [procyanidin B1 inhibits the reaction [INS protein results in increased negative regulation of glucose import]], in Cell Line, Tumor, Hep G2 Cells (PMID 34342938)
- AZD8186 inhibits the reaction [p-coumaric acid inhibits the reaction [INS protein results in increased negative regulation of glycogen biosynthetic process]], in Cell Line, Tumor, Hep G2 Cells (PMID 34342938)
- AZD8186 inhibits the reaction [procyanidin B1 inhibits the reaction [INS protein results in increased negative regulation of glycogen biosynthetic process]], in Cell Line, Tumor, Hep G2 Cells (PMID 34342938)
